Pathway figure: Atractylenolide III Attenuates Apoptosis in H9c2 Cells by Inhibiting Endoplasmic Reticulum Stress through the GRP78/PERK/CHOP Signaling Pathway
Paper: Atractylenolide III Attenuates Apoptosis in H9c2 Cells by Inhibiting Endoplasmic Reticulum Stress through the GRP78/PERK/CHOP Signaling Pathway. Meng-yu Zuo, et al. Evid Based Complement Alternat Med. 2022;2022:1149231. PMC9492373, F9
Automatic matches of the figure's words to Homo sapiens gene names (unchecked): ATL3, ELF2, ATF4, ATF6
Automatic matches of the figure's words to Mus musculus gene names (unchecked): Atl3, Elf2, Atf4, Atf6

Caption: Mechanism of ATL-III acting on the GRP78/PERK/CHOP signaling pathway.
